EC 3.13.1.7: carbonyl sulfide hydrolase

Reaction catalysed:
- carbonyl sulfide + H2O = hydrogen sulfide + CO2 + H(+)
Other names: COSase; COS hydrolase
Comments:
- The enzyme, characterized from the bacterium Thiobacillus thioparus, catalyzes a step in the degradation pathway of thiocyanate.
- This activity is also catalyzed by the archaeal EC 3.13.1.5.
Class: Hydrolases (EC 3.-.-.-) > Acting on carbon-sulfur bonds (EC 3.13.-.-) > Acting on carbon-sulfur bonds (EC 3.13.1.-)
Rhea reactions: carbonyl sulfide + H2O = hydrogen sulfide + CO2 + H(+) (RHEA:38151)
Cofactors recorded on its proteins: Zn(2+) (1)

Swiss-Prot proteins (1 in 1 organisms):
- Thiobacillus thioparus: cos (H1AAP2)
